EC 5.6.1.5: proteasome ATPase

Reaction catalysed:
- ATP + H2O + polypeptide = ADP + phosphate + unfolded polypeptide
Comments:
- Belongs to the AAA-type superfamily and, like EC 5.6.1.4, is involved in channel gating and polypeptide unfolding before proteolysis in the proteasome.
- Six ATPase subunits are present in the regulatory particle (RP) of 26S proteasome.
- Formerly EC 3.6.4.8.
Class: Isomerases (EC 5.-.-.-) > Isomerases altering macromolecular conformation (EC 5.6.-.-) > Enzymes altering polypeptide conformation or assembly (EC 5.6.1.-)
